Organism: Homo sapiens
Source: DisGeNet, disease

Members (8):
- CGA, HRAS, MINPP1, NRAS, PAX8, PPARG, PTEN, SRGAP1

Category: Thyroid cancer, follicular